Rentosertib
KEGG drug group DG03341

Members
D13106  Rentosertib (USAN)
D13107  Rentosertib acetate (USAN)
